Automatic matches of the figure's words to Homo sapiens gene names (unchecked): TGFB1, TGFA, SST, CD9, IL1RN, SERPINB2, FMOD, IL18, TIMP2, CHGA, IL13RA1, CD36, MUC4, ALCAM, DST, CA9, ALDH1A1, MCL1, TJP1, ADCY7, CAST, TMOD3, SPRR1A, NR2F2, KRT15, MITF, SRD5A1, ZFP36, CCNG2, PMAIP1
Automatic matches of the figure's words to Mus musculus gene names (unchecked): Tgfb1, Tgfa, Sst, Cd9, Il1rn, Serpinb2, Fmod, Il18, Timp2, Chga, Il13ra1, Cd36, Muc4, Alcam, Dst, Aldh1a1, Mcl1, Tjp1, Adcy7, Cast, Tmod3, Sprr1a, Nr2f2, Krt15, Mitf, Srd5a1, Zfp36, Ccng2, Pmaip1

Caption: Two hundred and five overlapping genes were identified between BE vs. NE and BE vs. NC tissues after Bonferroni correction (P<1.12-E06) and with a 2-fold or greater differential expression. Diagram illustrates the TGF-β1 signaling pathway in BE vs NE and BE vs NC comparative groups. The direction and/or magnitude of expression is inverse for thirty two genes in the TGF-β1 network between the comparative groups. Genes include: SERPINB2, TMOD3, EPHA2, KRT15, ADCY7, SST, FMOD, CD36, CA9, ALCAM, IL1RN, TIMP2, CAST, MITF, SPRR1A, BHLHE40, MCL1, IL13RA1, ACPP, SRD5A1, NR2F2, ALDH1A1, DST, TJP1, CD9, TGFA, MUC4, PMAIP1, ZFP36, CCNG2, IL18 and CHGA. Data source: Signaling Pathways, Ariadne Pathways. Primary red and blue colors and shading indicate the direction and degree of differential expression with pink to red indicating degrees of increasing upregulation and light blue to darker blue indicating increasing downregulation. Grey indicates a gene product that is part of the pathway, but is absent in the experimental list tested. Abbreviations: BE, Barrett's; NE, normal squamous epithelium; NC, normal gastric cardia epithelium.
Paper: Global Changes in Gene Expression of Barrett's Esophagus Compared to Normal Squamous Esophagus and Gastric Cardia Tissues. Paula L. Hyland, et al. PLoS One. 2014;9(4):e93219. PMC3979678, F3
Pathway figure: Global Changes in Gene Expression of Barrett's Esophagus Compared to Normal Squamous Esophagus and Gastric Cardia Tissues
